A compound

[Properties]
- Formula: C16H18O9
- Exact mass: 354.0951
- Mol weight: 354.31

[Reactions]
- Caffeoyl-CoA + Quinate <=> CoA + this compound (R01945, EC 2.3.1.133, 2.3.1.99)
- this compound + H2O <=> Caffeate + Quinate (R02997, EC 3.1.1.42)
- this compound + D-Glucarate <=> Quinate + 2-O-Caffeoylglucarate (R02998, EC 2.3.1.98)
- p-Coumaroyl quinic acid + [Reduced NADPH---hemoprotein reductase] + Oxygen <=> this compound + [Oxidized NADPH---hemoprotein reductase] + H2O (R04342, EC 1.14.14.96)
- 2 this compound <=> 3,5-Dicaffeoylquinate + Quinate (R13431, EC 2.3.1.324)

[Pathways]
- Phenylpropanoid biosynthesis (map00940)
- Flavonoid biosynthesis (map00941)
- Stilbenoid, diarylheptanoid and gingerol biosynthesis (map00945)
- Biosynthesis of secondary metabolites (map01110)

[Classification]
- Phytochemical compounds > Phenylpropanoids > Monolignols > Caffeate derivatives

This compound is Chlorogenate.
KEGG compound C00852
Also called: Chlorogenic acid; Caffeoyl quinic acid; trans-5-O-Caffeoyl-D-quinate

[Cross-references]
- CAS: 327-97-9 202650-88-2
- PubChem: 4109
- ChEBI: 16112
- KNApSAcK: C00002724 C00049091
- J-GLOBAL: J108.009A J954.882C
